N1a-N1b:*-C1c:C2c-C2c
KEGG reaction class RC00447 (atom-type changes at the reaction centre, the different atoms and the matched atoms)

Substrate-product pairs:
  L-Arginine / N-(L-Arginino)succinate
  Protein-L-arginine / Protein Nomega-(1-hydroxy-2-oxopropyl)-L-arginine

Reactions:
  N-(L-Arginino)succinate <=> Fumarate + L-Arginine (R01086)
  Protein Nomega-(1-hydroxy-2-oxopropyl)-L-arginine + H2O <=> Protein-L-arginine + Lactate (R11562)

Pathways:
  Arginine biosynthesis (rn00220)
  Metabolic pathways (rn01100)
  Biosynthesis of secondary metabolites (rn01110)
  Biosynthesis of amino acids (rn01230)

Orthologs:
  argininosuccinate lyase [EC:4.3.2.1] (K01755)
  argininosuccinate lyase / amino-acid N-acetyltransferase [EC:4.3.2.1 2.3.1.1] (K14681)
